RHEA:63080: ilicicolinate B + AH2 + ATP = ilicicolin B + A + AMP + diphosphate

Participants:
- ilicicolinate B: CHEBI:146152; formula C23H31O4, charge -1; SMILES CC(C)=CCC/C(C)=C/CC/C(C)=C/Cc1c(O)cc(C)c(C(=O)[O-])c1O
- AH2 [hydrogen donor]: CHEBI:17499; formula H2R, charge 0; SMILES [H]*[H]
- ATP [ATP(4−)]: CHEBI:30616; formula C10H12N5O13P3, charge -4; SMILES Nc1ncnc2c1ncn2[C@@H]1O[C@H](COP(=O)([O-])OP(=O)([O-])OP(=O)([O-])[O-])[C@@H](O)[C@H]1O
- ilicicolin B: CHEBI:146153; formula C23H32O3, charge 0; SMILES CC(C)=CCC/C(C)=C/CC/C(C)=C/Cc1c(O)cc(C)c(C=O)c1O
- A [hydrogen acceptor]: CHEBI:13193; formula R, charge 0; SMILES *
- AMP [adenosine 5'-monophosphate(2−)]: CHEBI:456215; formula C10H12N5O7P, charge -2; SMILES Nc1ncnc2c1ncn2[C@@H]1O[C@H](COP(=O)([O-])[O-])[C@@H](O)[C@H]1O
- diphosphate [diphosphate(3−)]: CHEBI:33019; formula HO7P2, charge -3; SMILES O=P([O-])([O-])OP(=O)([O-])O
Reaction SMILES (left to right): CC(C)=CCC/C(C)=C/CC/C(C)=C/CC1=C(O)C(C(=O)[O-])=C(C)C=C1O.[H]*[H].NC1=NC=NC2=C1N=CN2[C@@H]1O[C@H](COP(=O)([O-])OP(=O)([O-])OP(=O)([O-])[O-])[C@@H](O)[C@H]1O>>CC(C)=CCC/C(C)=C/CC/C(C)=C/CC1=C(O)C(C=O)=C(C)C=C1O.*.NC1=NC=NC2=C1N=CN2[C@@H]1O[C@H](COP(=O)([O-])[O-])[C@@H](O)[C@H]1O.O=P([O-])([O-])OP(=O)([O-])O
Status: approved, chemically balanced.

Enzymes curated in Swiss-Prot (2 proteins, 2 organisms):
- Acremonium egyptiacum (Oospora egyptiaca): ascB, Non-canonical non-ribosomal peptide synthetase ascB (A0A455R7E6; physiological direction left-to-right; experimental; PMID:30952781, PMID:35418536)
- Stachybotrys bisbyi (Hyalostachybotrys bisbyi): stbB, Adenylate-forming reductase stbB (A0A193PS46; physiological direction left-to-right; experimental; PMID:26972702)

Literature: PMID:26972702, PMID:30952781
